GA inhibited the proliferation and migration of VSMCs
Gallic acid: a dietary metabolite’s therapeutic potential in the management of atherosclerotic cardiovascular disease. Xiao-Lan Zhao, et al. Front Pharmacol. 2024;15(NA). PMC11747375, F3

GA inhibited the proliferation and migration of VSMCs. Green arrows and red arrows indicate promotion and inhibition, respectively. Description: This figure illustrates how GA inhibits VSMC proliferation and migration while inducing apoptosis. GA suppresses the RhoA/CDC42 and PI3K-Akt-ERK1/2 pathways, reduces the activation of NF-κB and Ras, and increases the expression of iNOS and KSR2. Additionally, GA promotes the AMPK-eNOS-FAS pathway, enhances Kip1/p27 and Cip1/p21 levels, and inhibits the expression of cyclin B1 and CDK1. Moreover, GA reduces hydroxyl radicals and alleviates oxidative stress to induce apoptosis. Green arrows indicate promoting effects, while red arrows represent inhibitory effects

Possible Homo sapiens genes, matched automatically to the figure's text: RHOA, CDC42, RAC1, FAS, PTEN, KSR2, CDK1
